androstan-3alpha,17beta-diol:NAD+ oxidoreductase
KEGG reaction R04330

Equation:
Androstan-3alpha,17beta-diol + NAD+ <=> Dihydrotestosterone + NADH + H+

Compounds:
- NAD+ (C00003, C21H28N7O14P2)
- NADH (C00004, C21H29N7O14P2)
- H+ (C00080, H)
- Androstan-3alpha,17beta-diol (C03852, C19H32O2)
- Dihydrotestosterone (C03917, C19H30O2)

Substrate-product pairs:
- NAD+ / NADH (RC00001)
- Androstan-3alpha,17beta-diol / Dihydrotestosterone (RC00144)

Pathways:
- Steroid hormone biosynthesis (map00140)
- Metabolic pathways (map01100)

Modules:
- C19-Steroid hormone biosynthesis (androgen backdoor pathway), pregnenolone => androsterone => dihydrotestosterone (M00977)

Enzymes:
- 3alpha(17beta)-hydroxysteroid dehydrogenase (NAD+) (EC 1.1.1.239)
- 3alpha-hydroxysteroid 3-dehydrogenase (EC 1.1.1.357)
- 3alpha(or 20beta)-hydroxysteroid dehydrogenase (EC 1.1.1.53)
- (EC 1.1.1.-)

Orthologs:
- 3alpha-hydroxysteroid 3-dehydrogenase (AKR1C2, K00089): human AKR1C1, AKR1C2
- 17beta-estradiol 17-dehydrogenase / all-trans-retinol dehydrogenase (NAD+) / 3alpha(17beta)-hydroxysteroid dehydrogenase (NAD+) (HSD17B6, K13369): human HSD17B6
- 11-cis-retinol dehydrogenase / 3alpha-hydroxysteroid dehydrogenase (RDH5, K00061): human RDH5
- retinol dehydrogenase / 3alpha-hydroxysteroid dehydrogenase (DHRS9, K11149): human DHRS9

Cross-references:
- RHEA: 42007
